D-3-phosphoglycerate dehydrogenase (serA, b2913, UniProt P0A9T0); also called PGDH

Organism: Escherichia coli K-12 MG1655
EC: 1.1.1.95, 1.1.1.399
General function: Involved in amino acid binding
Specific function: 3-phospho-D-glycerate + NAD(+) = 3- phosphonooxypyruvate + NADH

Pathways
Secondary Metabolites: cysteine biosynthesis from serine (PW000977); cysteine biosynthesis (PW000800); serine biosynthesis and metabolism (PW000809); Glycine, serine and threonine metabolism (ec00260); Metabolic pathways (eco01100); Methane metabolism (ec00680); Microbial metabolism in diverse environments (ec01120)

Reactions
3-Phosphoglyceric acid + NAD + 3-Phosphoglycerate => NADH + Hydrogen ion + Phosphohydroxypyruvic acid

Metabolites
3-Phospho-D-glycerate; 3-Phosphoglycerate; D-2-Hydroxyglutaric acid; Hydrogen ion; NAD; NADH; Oxoglutaric acid; Phosphohydroxypyruvic acid

Gene Ontology
Function: amino acid binding; binding; carboxylic acid binding; catalytic activity; cofactor binding; NAD or NADH binding; nucleotide binding; oxidoreductase activity; oxidoreductase activity, acting on CH-OH group of donors; oxidoreductase activity, acting on the CH-OH group of donors, NAD or NADP as acceptor
Process: metabolic process

References
PMID 9278503, PMID 16738553, PMID 9298646, PMID 1917830, PMID 7719856, PMID 3017965